Model for the function of Poly in the InR–TOR signalling pathway
Drosophila poly suggests a novel role for the Elongator complex in insulin receptor–target of rapamycin signalling. Ekin Bolukbasi, et al. Open Biol. 2012 Jan;2(1):110031. PMC3352090, F8

Model for the function of Poly in the InR–TOR signalling pathway. The interaction of Poly with (a) the insulin receptor allows it to fulfil a role as a positive regulator of InR–TOR signalling, which has the overall effect of increasing the phosphorylation and, hence, activity of numerous positive regulators of the InR–TOR pathway, such as Akt, S6K and 4E-BP, as well as inhibiting negative regulators of cell growth such as autophagy. Furthermore, Poly aids to promote anabolic metabolism resulting in an increase of TAG and Lsd-2 levels. (b) The absence of Poly leads to a decrease in the activation of positive regulators of cell growth such as Akt and S6K kinases. The 4E-BP protein becomes hypo-phosphorylated, consistent with an overall downregulation of InR–TOR signalling. Furthermore, autophagy—a negative effector of InR/TOR signalling—becomes constitutively active. Anabolic metabolism is downregulated as indicated by a decrease in TAG and Lsd-2 levels.

Text mining of the figure suggests these Drosophila melanogaster genes: InR, Akt, Elp6, tor, mTor, S6k
